EC 2.1.1.118, columbamine O-methyltransferase (SABIO-RK enzyme)
Other names: S-adenosyl-L-methionine:columbamine O-methyltransferase
Class: Transferases > Transferring one-carbon groups > Methyltransferases

Reactions measured:
- S-Adenosyl-L-methionine + Columbamine <-> S-Adenosyl-L-homocysteine + Palmatine